Reaction class: C1b-C4a:*-*:C5a+O1a-C5a+O4a
KEGG reaction class RC00739 (atom-type changes at the reaction centre, the different atoms and the matched atoms)

[Substrate-product pairs]
  Methylglyoxal / Hydroxyacetone

[Reactions]
  Methylglyoxal + NADH + H+ <=> Hydroxyacetone + NAD+ (R10718)
  Methylglyoxal + NADPH + H+ <=> Hydroxyacetone + NADP+ (R02528)

[Pathways]
  Propanoate metabolism (rn00640)
  Metabolic pathways (rn01100)

[Orthologs]
  NADP-dependent alcohol dehydrogenase [EC:1.1.-.-] (K08325)
  methylglyoxal reductase [EC:1.1.1.-] (K18471)
